H 1356
organism not stated, Comparative Toxicogenomics Database, MeSH C411572

H 1356 results in decreased activity of protein:
- IGF1R (PMID 15734878)

Interactions in context:
- [H 1356 results in decreased activity of IGF1R protein] which results in decreased susceptibility to Copper deficiency (PMID 15734878)
